Candidate Homo sapiens genes, from OCR of the figure and alias matching: FADD, BAX, BID, APAF1

Caption: The Apoptotic Process. There are two major apoptotic signaling pathways: the extrinsic pathway and the mitochondria (intrinsic) pathway. In addition, there is another pathway that involves T-cell mediated cytotoxicity and perforin-granzyme-dependent killing of the cell. The mitochondrial (intrinsic) pathway is regulated by Bcl-2 family and activated by mitochondrial disruption with subsequent cytochrome c release. Initiators of this pathway include UV irradiation and cytotoxic drugs. An ‘apoptosome’ is formed by the interaction of cytochrome c, Apaf-1, d-ATP/ ATP and procaspase-9 with subsequent initiation of the caspase cascade.
Paper: Small Molecule Inhibitors of Bcl-2 Family Proteins for Pancreatic Cancer Therapy. Ashiq Masood, et al. Cancers (Basel). 2011 Jun;3(2):1527-1549. PMC3134295, F1
Pathway figure: Apoptotic Process
